The Putative Integral Membrane Chaperone Protein (IMCP) Family (TC 9.B.335)

Transporter Classification Database family. Class 9: Incompletely Characterized Transport Systems; subclass 9.B: Putative transport proteins. 6 transport systems.

9.B.335.1.1  UP of 239 aas and 7 TMSs
  Example: UP of Candidatus Thorarchaeota archaeon
  Protein: RDE12021 - RDE12021.1 hypothetical protein C4K47_08835 - Candidatus Thorarchaeota archaeon - 7 TMS

9.B.335.1.2  Uncharacterized protein of 235 aas and 7 TMSs.
  Example: UP of Candidatus Helarchaeota archaeon (marine sediment)
  Protein: NVM04455.1 - hypothetical protein HWN67_19180 - Candidatus Helarchaeota archaeon - 7 TMS

9.B.335.1.3  Uncharacterized protein of 260 aas and 7 TMSs.
  Example: UP of Candidatus Lokiarchaeota archaeon (sediment metagenome)
  Protein: TFG21199.1 - hypothetical protein EU530_01015 - Candidatus Lokiarchaeota archaeon - 7 TMS

9.B.335.2.1  Uncharacterized protein of 354 aas and 7 TMSs. The last 3 TMSs plus the C-terminal hydrophilic domain of about 100 aas are homologous to the MFS porters with TC#s 2.A.1.89.1 and 2.A.1.89.2.
  Example: UP of Candidatus Thorarchaeota archaeon
  Protein: RDE13797 - RDE13797.1 hypothetical protein C4K47_05625 - Candidatus Thorarchaeota archaeon - 8 TMS

9.B.335.2.2  Uncharacterized protein of 368 aas and 7 - 9 TMSs. The last two peaks of hydrophobicity are smaller than any of the others, and therefore may not correspond to TMSs.
  Example: UP of Candidatus Lokiarchaeota archaeon (sediment metagenome)
  Protein: TFG25166.1 - hypothetical protein EU529_01915 - Candidatus Lokiarchaeota archaeon - 8 TMS

9.B.335.2.3  Uncharacterized protein of 394 aas and 7 TMSs. This protein, like other members of the 9.B.335.2 subfamily shows sequence similarity and are in part homologous to members of the MFS subfamily, 2.A.1.89.
  Example: UP of Candidatus Bathyarchaeota archaeon (microbial mat metagenome)
  Protein: MBD3185704.1 - hypothetical protein GF325_02655 - Candidatus Bathyarchaeota archaeon - 7 TMS